EC 3.5.99.5: 2-aminomuconate deaminase (BRENDA)
Reaction: 2-aminomuconate + H2O = (3E)-2-oxohex-3-enedioate + NH3
Class: Hydrolases > Acting on carbon-nitrogen bonds, other than peptide bonds > In other compounds
Synonyms: deaminase, 2-aminomuconate, 2-aminomuconate deaminase, 2-AM deaminase, nbzE, AMD, amnD
BRENDA pathways: tryptophan metabolism
MetaCyc pathways: 2-amino-3-carboxymuconate semialdehyde degradation to 2-hydroxypentadienoate; 2-amino-3-carboxymuconate semialdehyde degradation to glutaryl-CoA; 2-aminophenol degradation; 4-nitrotoluene degradation II
KEGG pathways: Tryptophan metabolism

Protein in Pseudomonas oleovorans: JS45 [He 1998, He 1997]
Natural substrates and products in Pseudomonas oleovorans: 2-aminomuconate + H2O -> ? (intermediate in biodegradation of nitrobenzene) [He 1998]; 2-aminomuconate + H2O -> ? [He 1997]
Substrates and products in Pseudomonas oleovorans: 2-aminomuconate + H2O => 4-oxalocrotonate + NH3 [He 1998, He 1997]; no activity with 2-aminomuconic semialdehyde, glycine, alanine, aspartic acid, glutaric acid, 2-aminoadipic acid [He 1998]
Metals and ions in Pseudomonas oleovorans: no requirement for divalent cations [He 1998]
Inhibitors (-) in Pseudomonas oleovorans: CuSO4 (2 mM, 20% inhibition) [He 1998]; diethyldicarbonate (2 mM, complete inhibition) [He 1998]; MnCl2 (2 mM, 20% inhibition) [He 1998]; no inhibition by 2-aminomuconic semialdehyde, glycine, alanine, aspartic acid, glutaric acid, 2-aminoadipic acid [He 1998]; phenylhydrazine (10 mM, 20% inhibition) [He 1998]; ZnCl2 (2 mM, 70% inhibition) [He 1998]
KM in Pseudomonas oleovorans: 0.067 mM for 2-aminomuconate [He 1998]
kcat in Pseudomonas oleovorans: 208 s-1 for 2-aminomuconate [He 1998]
Specific activity in Pseudomonas oleovorans: 37.8 µmol/min/mg [He 1998]
Localisation in Pseudomonas oleovorans: cytoplasm [He 1998]
Subunits in Pseudomonas oleovorans: hexamer (6 * 16600, SDS-PAGE) [He 1998]
Molecular weight in Pseudomonas oleovorans: 16600 Da (6 * 16600, SDS-PAGE) [He 1998]; 100000 Da (gel filtration) [He 1998]
pH optimum in Pseudomonas oleovorans: 6.6 [He 1998]
pH stability in Pseudomonas oleovorans: 5.7-8.8 (at room temperature for at least 3 h) [He 1998]
Thermal stability in Pseudomonas oleovorans: 20 °C (stable for at least 3 days) [He 1998]; 60 °C (77% loss of activity in 5 min) [He 1998]

Protein in Pseudomonas sp.: studied in [Takenaka 2000]
Substrates and products in Pseudomonas sp.: 2-aminomuconate + H2O -> 4-oxalocrotonate + NH3 [Takenaka 2000]
Inhibitors (-) in Pseudomonas sp.: Cu2+ (slightly inhibits) [Takenaka 2000]; Hg2+ (slightly inhibits) [Takenaka 2000]; metal chelating, sulfhydryl, and surface-active agents do not affect the enzyme reaction [Takenaka 2000]; Pb2+ (slightly inhibits) [Takenaka 2000]
Subunits in Pseudomonas sp.: homotetramer (4 * 16000, SDS-PAGE) [Takenaka 2000]
Molecular weight in Pseudomonas sp.: 16000 Da (4 * 16000, SDS-PAGE) [Takenaka 2000]; 67000 Da (gel filtration) [Takenaka 2000]
pH optimum in Pseudomonas sp.: 7 [Takenaka 2000]
pH stability in Pseudomonas sp.: 5.5-8 [Takenaka 2000]
Thermal stability in Pseudomonas sp.: 55 °C [Takenaka 2000]
Storage in Pseudomonas sp.: 4°C, 1 month [Takenaka 2000]
Names used in Pseudomonas sp.: 2-aminomuconate deaminase [Takenaka 2000]; amnD [Takenaka 2000]

Protein in Pseudomonas putida: studied in [Park 2000]
Substrates and products in Pseudomonas putida: 2-aminomuconate + H2O -> 4-oxalocrotonate + NH3 (part of the nitrobenzene degradation pathway) [Park 2000]
Variants in Pseudomonas putida: spontaneous mutants HS121(pNB2) during serial transfer on nonselective agar plates, can not grow on nitrobenzene as the sole source of carbon, nitrogen and energy, have lost plasmid pNB1, plasmid-cured HS124 mutant, obtained by incubating the parent strain at an elevated temperature, have lost plasmid pNB2 and also can not grow on nitrobenzene [Park 2000]
Cloning in Pseudomonas putida: cloned into plasmid pBR328, expression in Escherichia coli JM109 harboring plasmids pHS29, pHS293, pHS295, pHS291, pHS2915 and PHS2916 [Park 2000]
Application in Pseudomonas putida: molecular biology (nbzE, involved in the ring cleavage pathway of 2-aminophenol, is localized on the 6.6 kb SnaBI-SmaI fragment of the plasmid pNB1 and clusters in the order nbzC-nbzD-nbzE as an operon) [Park 2000]
Names used in Pseudomonas putida: 2-AM deaminase [Park 2000]; 2-aminomuconate deaminase [Park 2000]; nbzE [Park 2000]

Protein in Burkholderia cepacia: studied in [Colabroy 2005]
Substrates and products in Burkholderia cepacia: 2-aminomuconate + H2O -> 4-oxalocrotonate + NH3 [Colabroy 2005]
Molecular weight in Burkholderia cepacia: 18000 Da (overexpressed soluble protein) [Colabroy 2005]
Cloning in Burkholderia cepacia: cloned into plasmid pDESTF1 and overexpressed in Escherichia coli Tuner (DE3) [Colabroy 2005]
Purification in Burkholderia cepacia: by nickel-nitrilotriacetic acid affinity chromatography [Colabroy 2005]
Application in Burkholderia cepacia: degradation (new tryptophan catabolic pathway in Burholderia cepacia J2315, formation of the intermediate 4-oxalocrotonate differentiates this pathway from the proposed mammalian pathway which converts 2-aminomuconate to 2-ketoadipate and, ultimately, glutaryl-coenzyme A) [Colabroy 2005]
Names used in Burkholderia cepacia: 2-aminomuconate deaminase [Colabroy 2005]; AMD [Colabroy 2005]

Protein in Pseudomonas sp. AP3: amnD (Q9KWS2) [Chen 2019]
Substrates and products in Pseudomonas sp. AP3: 2-aminomuconate + H2O -> (3E)-2-oxohex-3-enedioate + NH3 [Chen 2019]
Variants in Pseudomonas sp. AP3: R56A (the mutant loses the ability to maintain the hexameric conformation, and reveales that the hydrogen bonds between residues Arg56 and Met96 have pivotal roles in the AmnE hexameric assembly) [Chen 2019]
Subunits in Pseudomonas sp. AP3: homohexamer (the AmnE hexamer is in a stable state in solution, and that the residues Arg56 and Met96 located on the hexameric interface are two key residues required to maintain the hexameric conformation of AmnE) [Chen 2019]
Crystal structure in Pseudomonas sp. AP3: sitting-drop vapor diffusion method at 20°C, crystal structure is determined at 1.75 A [Chen 2019]
Cloning in Pseudomonas sp. AP3: expression in Escherichia coli [Chen 2019]
Names used in Pseudomonas sp. AP3: AmnE [Chen 2019]

Protein in Pseudomonas oleovorans JS45: JS45 [He 1998, He 1997]
Natural substrates and products in Pseudomonas oleovorans JS45: 2-aminomuconate + H2O -> ? (intermediate in biodegradation of nitrobenzene) [He 1998]; 2-aminomuconate + H2O -> ? [He 1997]
Substrates and products in Pseudomonas oleovorans JS45: 2-aminomuconate + H2O => 4-oxalocrotonate + NH3 [He 1998, He 1997]; no activity with 2-aminomuconic semialdehyde, glycine, alanine, aspartic acid, glutaric acid, 2-aminoadipic acid [He 1998]

Protein in Pseudomonas sp. Ap-3: studied in [Takenaka 2000]
Substrates and products in Pseudomonas sp. Ap-3: 2-aminomuconate + H2O -> 4-oxalocrotonate + NH3 [Takenaka 2000]

Protein in Pseudomonas putida HS12: studied in [Park 2000]
Substrates and products in Pseudomonas putida HS12: 2-aminomuconate + H2O -> 4-oxalocrotonate + NH3 (part of the nitrobenzene degradation pathway) [Park 2000]

Protein in Burkholderia cepacia J2315: studied in [Colabroy 2005]
Substrates and products in Burkholderia cepacia J2315: 2-aminomuconate + H2O -> 4-oxalocrotonate + NH3 [Colabroy 2005]

References:
[He 1998] He, Z.; Spain, J.C. A novel 2-aminomuconate deaminase in the nitrobenzene degradation pathway of Pseudomonas pseudoalcaligenes JS45 (1998), J. Bacteriol., 180, 2502-2506.
[He 1997] He, Z.; Spain, J.C. Studies of the catabolic pathway of degradation of nitrobenzene by Pseudomonas pseudoalcaligenes JS45: removal of the amino group from 2-aminomuconic semialdehyde (1997), Appl. Environ. Microbiol., 63, 4839-4843.
[Takenaka 2000] Takenaka, S.; Murakami, S.; Kim, Y.J.; Aoki, K. Complete nucleotide sequence and functional analysis of the genes for 2-aminophenol metabolism from Pseudomonas sp. AP-3 (2000), Arch. Microbiol., 174, 265-272.
[Park 2000] Park, H.S.; Kim, H.S. Identification and characterization of the nitrobenzene catabolic plasmids pNB1 and pNB2 in Pseudomonas putida HS12 (2000), J. Bacteriol., 182, 573-580.
[Colabroy 2005] Colabroy, K.L.; Begley, T.P. Tryptophan catabolism: Identification and characterization of a new degradative pathway (2005), J. Bacteriol., 187, 7866-7869.
[Chen 2019] Chen, Y.; Chen, Y.; Jiang, H.; Lu, D.; Hu, T.; Bi, G.; Ran, Y.; Yu, B.; Dong, H.; Su, D. A unique homo-hexameric structure of 2-aminomuconate deaminase in the bacterium Pseudomonas species AP-3 (2019), Front. Microbiol., 10, 2079.